Relations of Homo sapiens PDS5A in Comparative Toxicogenomics Database, through Pathway Commons
Gene-to-gene relations here were derived automatically, often by joining two papers through a shared chemical. They need not mean that one gene acts on the other.

PDS5A has its expression controlled by FGF2 [PMID 37664457]; NOG [PMID 27188386]; TP53 [PMID 19946333].
PDS5A has its state changed by AQP7 [PMID 11972053, 32406909]; AQP9 [PMID 11972053, 19341753, 32406909]; AS3MT [PMID 28537708, 32406909]; CTSL [PMID 23968587, 32406909]; GSTO1 [PMID 16930657, 32406909]; OGA; PNP [PMID 12928150, 19248796, 32406909]; SLCO1B1 [PMID 16479312, 32406909].
PDS5A is affected by 2,2',4,4'-Tetrabromodiphenyl ether [PMID 31675489]; 2-methylcholine [PMID 21179406]; FR900359 [PMID 37730182]; aflatoxin B1 [PMID 27153756, 30157460]; all-trans-retinoic acid [PMID 33167477]; aristolochic acid A [PMID 33212167]; arsenite(3-) [PMID 32406909]; benzo[a]pyrene diol epoxide I [PMID 19150397]; cobalt dichloride [PMID 19320972]; coumarin [PMID 35688186]; cyclosporin A [PMID 25562108]; decabromodiphenyl ether [PMID 31675489]; dorsomorphin [PMID 27188386]; doxorubicin [PMID 29803840]; enzyme inhibitor [PMID 23301498]; ivermectin [PMID 32959892]; lead(0) [PMID 28903495]; paracetamol [PMID 21420995]; phenylmercury acetate [PMID 26272509, 27188386]; picoxystrobin [PMID 33512557]; progesterone [PMID 18070364]; ribonucleotide; sunitinib [PMID 31533062]; tetrahydropalmatine [PMID 20109541]; trichostatin A [PMID 26272509, 27188386, 28542535].
PDS5A is affected by valproic acid [PMID 23179753, 24935251, 25979313, 26272509, 27188386, 28001369].
PDS5A is in a complex with G3BP1.